Pathway figure: Ubiquitylation and the pathogenesis of hypertension
Paper: Ubiquitylation and the pathogenesis of hypertension. David H. Ellison. J Clin Invest. 2013 Feb 1;123(2):546-548. PMC3561829, F1
Text mining of the figure suggests these Homo sapiens genes: SGK1, ALDOC, ALDOA, WNK4, ALDOB, NEDD4L

Caption: (A) Aldosterone (Aldo) interaction with the mineralocorticoid receptor (MR) induces SGK1 activity, which suppresses the ubiquitin ligase activity of Nedd4-2. Nedd4-2 normally catalyzes the addition of ubiquitin moieties (Ub) to ENaC (step i). Ubiquitylated ENaC is then removed from the plasma membrane (step ii) and undergoes degradation (or recycling) inside the cell (step iii). Poorly defined alternate pathways for SGK1 to stimulate ENaC independently of Nedd4-2 also exist. Ronzaud and colleagues () found that Nedd4-2 deletion increased in intracellular ENaC, suggesting that Nedd4-2 may affect step iii (dotted blue arrow) more than step ii. (B) Similar signaling pathway to NCC. An alternative pathway for SGK1 activation of NCC may involve WNK4, as described in text. In contrast with effects on ENaC, NCC abundance was increased at the plasma membrane by Nedd4-2 deletion, suggesting a defect at step ii, as shown by the dotted blue arrow. Note that sites of ubiquitylation on NCC have not been defined.
